# 6-phospho-2-dehydro-D-gluconate:NAD+ 2-oxidoreductase
KEGG reaction R02032

## Equation
6-Phospho-D-gluconate + NAD+ <=> 6-Phospho-2-dehydro-D-gluconate + NADH + H+

## Compounds
- NAD+ (C00003, C21H28N7O14P2)
- NADH (C00004, C21H29N7O14P2)
- H+ (C00080, H)
- 6-Phospho-D-gluconate (C00345, C6H13O10P)
- 6-Phospho-2-dehydro-D-gluconate (C01218, C6H11O10P)

## Substrate-product pairs
- NAD+ / NADH (RC00001)
- 6-Phospho-D-gluconate / 6-Phospho-2-dehydro-D-gluconate (RC00084)

## Pathways
- Pentose phosphate pathway (map00030)
- Metabolic pathways (map01100)
- Microbial metabolism in diverse environments (map01120)

## Enzymes
- phosphogluconate 2-dehydrogenase (EC 1.1.1.43)

## Orthologs
- phosphogluconate 2-dehydrogenase (K00032)

## Comment
- NADP+ (see R02034)

## Cross-references
- RHEA: 16824
